NorR regulon
Pseudoalteromonas haloplanktis TAC125, RegPrecise 3

Biological process: Nitrosative stress response
Effector: Nitric oxide
Regulator family: Fis
Regulator locus tag: PSHAa2883
Regulog: NorR - Alteromonadales
Regulator type: Transcription factor
Regulation mode: activator (repressor)
Size: 4 genes in 2 operons
Method: comparative genomics reconstruction; positions are relative to the first gene's start codon

Regulated operons:
Operon Patl_3474-nnrS-hmpA
  Sites: TCATGTCAAAATGACTCTT at -163 (score 5.2); GTAGGTCATAAAGACATAA at -120 (score 4.2)
  Patl_3474 (PSHAa2882): hypothetical protein
  nnrS (PSHAa2881): heme and Cu protein, response to NO
  hmpA (PSHAa2880): Flavohemoprotein, nitric oxide dioxygenase
Operon norR
  Sites: TTATGTCTTTATGACCTAC at -58 (score 4.2); AAGAGTCATTTTGACATGA at -15 (score 5.2)
  norR (PSHAa2883): anaerobic nitric oxide reductase transcription regulator, Fis family
